Type: protein
Organism: Homo sapiens

Curated causal relations that act on it:
Ub:E2 (complex: E2 conjugating enzyme, Ubiquitin) up-regulates the activity of [this protein] by ubiquitination.
  Evidence (PMID 34199813; Homo sapiens): The ubiquitination process is mediated sequentially by three classes of enzymes consisting of a Ub-activating enzyme E1, a Ub-conjugating enzyme E2, and a Ub ligase E3. Ub is first activated by E1 in an adenosine 5′-triphosphate (ATP)-dependent manner t

Regulated entity: IHO1
Identifier: Q8IYA8
Protein name: Interactor of HORMAD1 protein 1